Compound: 6-(L-Cystein-S-yl)-6-deoxy-5'-guanylate
KEGG compound C23167

## Properties
- Formula: C13H19N6O9PS
- Exact mass: 466.0672
- Mol weight: 466.37

## Cross-references
- PubChem: 528799017
